Curated chemical-gene interactions, Comparative Toxicogenomics Database (part 2 of 2)
Organism: Homo sapiens

- RMND5A, RN7SL333P, RNASEK-C17orf49, RND1, RNF103, RNF150, RNF185, RNF32, RNFT1, RNU6-945P, RP9P, RPAP2, RPL11P1, RPL17-C18orf32, RPL23AP7, RPL23AP82, RPL32P27, RPL32P3, RPL39, RPS2P46, RPS6KA4, RPSAP15, RPSAP52, RRAGC, RSL24D1, RSPH10B, RSPH10B2, RSRC2, RTCA, RYBP, SAMTOR, SAP18, SAP30L-AS1, SARAF, SAXO2, SAXO4, SBDSP1, SCAND3, SCARF2, SCIRT, SCML1, SCN11A, SCN1B, SCYL2, SDE2, SELENOW, SENP1, SEPHS2, SERHL, SERHL2, SERPINB8, SERPINH1, SERTAD1, SERTAD3, SERTAD4, SESN2, SETD9, SETX, SFMBT1, SFMBT2, SGCG, SGK1, SGK3, SH3BGR, SH3BP5-AS1, SH3KBP1, SHLD2P3, SIAH2, SIRT6, SIRT7, SIX4, SLBP, SLC16A6, SLC1A4, SLC1A5, SLC25A17, SLC25A18, SLC25A25, SLC25A33, SLC25A41, SLC25A42, SLC30A1, SLC35B3, SLC38A1, SLC38A2, SLC39A6, SLC3A2, SLC43A2, SLC51A, SLC5A3, SLC6A10P, SLC7A1, SLC7A5, SLC7A7, SLC9A5, SLC9A8, SLU7, SMAD7, SMCR8, SMG1P1, SMG1P2, SMG1P3, SMG1P5, SMG1P6, SMG1P7, SMG8, TZMP1, SNAP23, SNHG12, SNHG17, SNHG19, SNIP1, SNURF, SNX16, SNX25, SNX3, SOCS2-AS1, SOCS5, SOD1, SOD2, SOX8, SP110, SPART, SPATS2, SPATS2L, SPDYA, SPDYE18, SPECC1L-ADORA2A, SPHK2, SPINDOC, SPMIP1, SPMIP6, SPR, SPSB1, SPSB2, SPTY2D1, SQSTM1, SRD5A1, SRSF3, SRXN1, SSBP3-AS1, ST13, ST3GAL6, ST8SIA5, STAG2, STC2, STIP1, STK32A, STK32C, STK40 (PMID 32763439)
- STX3, SUGT1, SUPT6H, SYF2, SYNDIG1L, SYNE1, SYNM, SYS1-DBNDD2, TAC1, TAF7, TAFA5, TAGAP-AS1, TAOK3, TARS1, TATDN1, TAX1BP1, TBK1, TBPL1, TBX1, TBX10, TCEAL9, TCEANC, TCL6, TCP1, TCP10L, TEKT3, TEN1-CDK3, TENT4B, TES, TESK1, TET3, TEX14, TEX30, TF, TFAP2E, TFE3, TGIF2-RAB5IF, THAP1, THAP10, THAP2, THAP3, THBS4, THOC5, THUMPD3, THUMPD3-AS1, TIAM2, TIGD3, TIMM44, TIPARP, TIRAP, TLE1, TLE3, TLK2, TM2D2, TMC4, TMED2-DT, TMED5, TMED7-TICAM2, TMEM126A, TMEM191A, TMEM220, TMEM243, TMEM267, TMEM269, TMEM51, TMEM79, TMEM81, TMEM87A, TMX2P1, TNFRSF10D, TNFSF9, TNIP2, TNK1, TNPO3, TOB2, TOLLIP, TOPORS, TOR1AIP2, TPD52L2, TPI1P2, TPST1, TPT1, TRA2A, TRA2B, TRAF2, TRAF4, TRAPPC13, TRIB1, TRIB3, TRIM26, TRMT10A, TRMT112, TSC1, TSC22D3, TSEN15, TSGA10, TSNAX-DISC1, TSPAN31, TSPYL3, TSPYL2, TSPYL4, TSSK6, TTC7A, TTLL13, TTTY14, TUBA1C, TUBA4A, TUFT1, TWF2, TXNDC12, TXNL4B, TXNRD1, TYW1B, UBA7, UBB, UBBP4, UBC, UBE2B, UBE2D3, UBE2F, UBE2F-SCLY, UBE2H, UBE2QL1, UBR1, UBR2, UBR5-DT, UBXN8, UCHL1, UCP3, UFD1, UGDH, ULBP1, ULBP2, UNKL, UQCC5, UQCRHL, USP27X, USP30, USP32P1, USP32P2, USP32P3, USP38, USP39, USP51, USPL1, VLDLR, VLDLR-AS1, VPS33B-DT, VPS37B, VPS4B (PMID 32763439)
- VPS50, VXN, WARS1, WASHC2A, WASHC2C, WASHC3, WASHC5, WBP2, WDFY3-AS2, WHAMM, WNK3, XBP1, XPA, XPNPEP3, XPO1, XPOT, YAE1, YARS1, YIPF1, YKT6, YPEL2, YPEL5, YTHDC1, YTHDF3, YWHAG, YY1, ZBTB11, ZBTB11-AS1, ZBTB2, ZBTB21, ZBTB40, ZBTB46, ZBTB6, ZBTB7B, TSLIG1, ZBTB9, ZC3H12A, ZC3H4, ZCCHC10, ZCCHC2, ZCCHC8, ZDHHC14, ZDHHC18, ZDHHC20, ZFAND2A, ZFAND2A-DT, ZFAS1, ZFHX4-AS1, ZFP36, ZFP69, ZFP69B, ZFP91-CNTF, ZFX, ZFY, ZKSCAN3, ZKSCAN4, ZKSCAN5, ZKSCAN8P1, ZMAT5, ZMPSTE24, ZNF101, ZNF106, ZNF136, ZNF137P, ZNF14, ZNF143, ZNF177, ZNF20, ZNF221, ZNF222, ZNF227, ZNF23, ZNF230-DT, ZNF232-AS1, ZNF236-DT, ZNF267, ZNF268, ZNF274, ZNF296, ZNF326, ZNF383, ZNF385C, ZNF408, ZNF410, ZNF425, ZNF431, ZNF432, ZNF433, ZNF436, ZNF44, ZNF440, ZNF441, ZNF442, ZNF451-AS1, ZNF461, ZNF473, ZNF486, ZNF490, ZNF491, ZNF510, ZNF513, ZNF534, ZNF546, ZNF547, ZNF557, ZNF563, ZNF568, ZNF56P, ZNF57, ZNF578, ZNF597, ZNF600, ZNF625, ZNF625-ZNF20, ZNF627, ZNF669, ZNF674, ZNF682, ZNF701, ZNF709, ZNF724, ZNF726, ZNF747, ZNF763, ZNF77, ZNF771, ZNF773, ZNF788P, ZNF79, ZNF804A, ZNF816, ZNF843, ZNF844, ZNF888, ZNF93, ZNNT1, ZRSR2, ZSCAN16-AS1, ZSCAN20, ZSCAN21, ZSCAN25, ZSCAN5A, ZSWIM6, ZUP1 (PMID 32763439)
- ACTA2, EDNRA, GCH1, GRM1, GSN, PDGFRA, PDLIM7, SLIT1 (PMID 38554842)
- CASP3, CASP9 (PMID 28159594)
- DDIT3 (PMID 27634458)
- RRAD (PMID 35690182)
- SLC7A11 (PMID 23287710)

The compound results in increased expression of protein:
- CCND1, CYP2E1, EGFR, RELA (PMID 24508477)
- HSP27, DNAJB1P1 (PMID 16129430)
- ANXA5 (PMID 22543296)
- ATF4 (PMID 27634458)
- CDK2 (PMID 20734998)
- GFAP (PMID 19426797)

The compound results in decreased expression of protein:
- CCND1, CDKN1B, MKI67 (PMID 20734998)
- GFAP, SOX2, SOX9 (PMID 32763439)
- IKZF1 (PMID 20708675)
- NFE2L2 (PMID 28159594)
- TUBB3 (PMID 18599177)

The compound results in increased phosphorylation of protein:
- PTK2, PTK2B (PMID 11478917)
- EIF2S1 (PMID 27634458)
- HSF1 (PMID 16129430)
- MAPT (PMID 32763439)

The compound results in increased activity of protein:
- CASP3 (PMID 19475399)
- GSR (PMID 21777647)

The compound results in decreased activity of protein:
- CAT (PMID 28159594)
- IKZF1 (PMID 20708675)

The compound results in increased expression of protein modified form:
- CDKN1A, TP53 (PMID 20734998)

The compound analog results in decreased phosphorylation of protein:
- EGFR, ERBB2 (PMID 10753475)

The compound results in increased mutagenesis of gene:
- HPRT1 (PMID 18407966)
- TP53 (PMID 15240786)

The compound analog results in increased activity of protein:
- KCNQ4, KCNQ5 (PMID 16904708)

The compound results in decreased expression of protein modified form:
- CDKN1A (PMID 20734998)

The compound affects the expression of mRNA:
- CYP2E1 (PMID 17267090)

The compound analog binds to protein:
- DRD3 (PMID 15185375)

The compound analog affects the phosphorylation of protein:
- EGFR (PMID 11462982)

The compound analog results in decreased activity of protein:
- KCNQ1 (PMID 16904708)

The compound analog affects the activity of protein:
- KCNQ2 (PMID 16904708)

The compound results in increased cleavage of protein:
- PARP1 (PMID 27634458)

The compound results in decreased phosphorylation of protein:
- PTK2 (PMID 18215454)

Interactions in context:
- [[Volatile Organic Compounds results in increased abundance of the compound] which results in increased abundance of N-acetyl-S-(2-carbamoylethyl)cysteine] which results in increased expression of ALPL protein (PMID 34668566)
- Polysorbates inhibits the reaction [the compound results in decreased expression of ATF3 mRNA] (PMID 38309685)
- 4-phenylbutyric acid inhibits the reaction [the compound results in increased expression of ATF4 protein] (PMID 27634458)
- Acetylcysteine inhibits the reaction [the compound results in increased expression of ATF4 protein] (PMID 27634458)
- [[Caffeine results in decreased activity of ATR protein] co-treated with [Caffeine results in decreased activity of ATM protein]] results in decreased susceptibility to the compound (PMID 20734998)
- 3,4-dihydroxyphenylethanol inhibits the reaction [the compound results in increased activity of CASP3 protein] (PMID 21777647)
- salvin inhibits the reaction [the compound results in increased expression of CASP3 mRNA] (PMID 28159594)
- tris(dicarboxymethylene)fullerene-C3 inhibits the reaction [the compound results in increased activity of CASP3 protein] (PMID 19475399)
- salvin inhibits the reaction [the compound results in increased expression of CASP9 mRNA] (PMID 28159594)
- salvin inhibits the reaction [the compound results in decreased activity of CAT protein] (PMID 28159594)
- salvin inhibits the reaction [the compound results in decreased expression of CAT mRNA] (PMID 28159594)
- Curcumin inhibits the reaction [the compound results in increased expression of CCND1 protein] (PMID 24508477)
- epigallocatechin gallate inhibits the reaction [the compound results in increased expression of CCND1 protein] (PMID 24508477)
- the compound promotes the reaction [Polysorbates results in increased expression of CYP2E1 mRNA] (PMID 38309685)
- Curcumin inhibits the reaction [the compound results in increased expression of CYP2E1 protein] (PMID 24508477)
- [CYP2E1 gene polymorphism co-treated with GSTM1 gene polymorphism] affects the metabolism of the compound (PMID 19131562)
- [CYP2E1 gene polymorphism co-treated with GSTM1 gene polymorphism co-treated with GSTT1 gene polymorphism] affects the metabolism of the compound (PMID 19131562)
- CYP2E1 intron polymorphism affects the metabolism of the compound (PMID 29748789)
- CYP2E1 protein affects the susceptibility to the compound (PMID 24508477)
- epigallocatechin gallate inhibits the reaction [the compound results in increased expression of CYP2E1 protein] (PMID 24508477)
- 4-phenylbutyric acid inhibits the reaction [the compound results in increased expression of DDIT3 mRNA] (PMID 27634458)
- Acetylcysteine inhibits the reaction [the compound results in increased expression of DDIT3 mRNA] (PMID 27634458)
- Curcumin inhibits the reaction [the compound results in increased expression of EGFR protein] (PMID 24508477)
- epigallocatechin gallate inhibits the reaction [the compound results in increased expression of EGFR protein] (PMID 24508477)
- Acetylcysteine inhibits the reaction [the compound results in increased phosphorylation of EIF2S1 protein] (PMID 27634458)
- EPHX1 gene polymorphism affects the metabolism of the compound (PMID 21402133)
- [EPHX1 gene polymorphism affects the metabolism of the compound] which affects the chemical synthesis of glycidamide analog (PMID 21402133)
- the compound analog inhibits the reaction [Trifluoroacetic Acid results in increased degradation of FGF2 protein] (PMID 14733594)
- the compound analog promotes the reaction [FGF2 protein binds to FGF2 protein] (PMID 14733594)
- the compound analog promotes the reaction [FGFR1 protein binds to FGFR1 protein] (PMID 14733594)
- the compound binds to and results in decreased activity of GAPDH protein (PMID 22084934)
- salvin inhibits the reaction [the compound results in decreased expression of GCLM mRNA] (PMID 28159594)
- salvin inhibits the reaction [the compound results in decreased expression of GPX1 mRNA] (PMID 28159594)
- 3,4-dihydroxyphenylethanol inhibits the reaction [the compound results in increased activity of GSR protein] (PMID 21777647)
- GSTM1 gene polymorphism affects the metabolism of the compound (PMID 19131562, 21402133)
- [GSTM1 gene polymorphism affects the metabolism of the compound] which affects the chemical synthesis of N-acetyl-S-(2-carbamoylethyl)cysteine (PMID 21402133)
- GSTT1 gene polymorphism affects the metabolism of the compound (PMID 19131562)
- 4,5,6,7-tetrabromobenzotriazole inhibits the reaction [the compound results in decreased activity of IKZF1 protein] (PMID 20708675)
- KCNE1 protein promotes the reaction [the compound analog results in decreased activity of KCNQ1 protein] (PMID 16904708)
- the compound analog affects the activity of [KCNQ2 protein binds to KCNQ3 protein] (PMID 16904708)
- salvin inhibits the reaction [the compound results in decreased expression of NFE2L2 mRNA] (PMID 28159594)
- salvin inhibits the reaction [the compound results in decreased expression of NFE2L2 protein] (PMID 28159594)
- salvin inhibits the reaction [the compound results in decreased expression of NQO1 mRNA] (PMID 28159594)
- 4-phenylbutyric acid inhibits the reaction [the compound results in increased cleavage of PARP1 protein] (PMID 27634458)
- Acetylcysteine inhibits the reaction [the compound results in increased cleavage of PARP1 protein] (PMID 27634458)
- the compound analog binds to and results in decreased activity of PTGER3 protein (PMID 18287210)
- 2-cyclopentyl-5-(5-isoquinolylsulfonyl)-6-nitro-1H-benzo(D)imidazole inhibits the reaction [the compound results in increased phosphorylation of PTK2 protein] (PMID 11478917)
- 2-cyclopentyl-5-(5-isoquinolylsulfonyl)-6-nitro-1H-benzo(D)imidazole inhibits the reaction [the compound results in increased phosphorylation of PTK2B protein] (PMID 11478917)
- Curcumin inhibits the reaction [the compound results in increased expression of RELA protein] (PMID 24508477)
- epigallocatechin gallate inhibits the reaction [the compound results in increased expression of RELA protein] (PMID 24508477)
- salvin inhibits the reaction [the compound results in decreased expression of SOD1 mRNA] (PMID 28159594)
- the compound results in increased phosphorylation of and results in increased expression of TP53 protein (PMID 19426797)

Effects on cell and tissue processes:
- the compound results in increased apoptotic process, in Cerebrum, Organoids (PMID 32763439)
- the compound results in increased apoptotic process, in A549 Cells (PMID 28569085)
- the compound affects ATP metabolic process, in Hep G2 Cells (PMID 32949729)
- the compound affects ATP metabolic process, in Induced Pluripotent Stem Cells (PMID 32949729)
- the compound affects ATP metabolic process, in Neural Stem Cells (PMID 32949729)
- [the compound affects ATP metabolic process] which results in decreased abundance of Adenosine Triphosphate, in Hep G2 Cells (PMID 32949729)
- [the compound affects ATP metabolic process] which results in decreased abundance of Adenosine Triphosphate, in Induced Pluripotent Stem Cells (PMID 32949729)
- [the compound affects ATP metabolic process] which results in decreased abundance of Adenosine Triphosphate, in Neural Stem Cells (PMID 32949729)
- 3-buten-2-one promotes the reaction [the compound results in increased cell death], in Astrocytes, Cell Line, Tumor (PMID 27288850)
- the compound promotes the reaction [propionaldehyde results in increased cell death], in Astrocytes, Cell Line, Tumor (PMID 27288850)
- the compound results in increased cell death, in Astrocytes, Cell Line, Tumor (PMID 27288850)
- alpha-ethylacrolein promotes the reaction [the compound results in increased cell death], in Astrocytes, Cell Line, Tumor (PMID 27288850)
- methyl acrylate promotes the reaction [the compound results in increased cell death], in Astrocytes, Cell Line, Tumor (PMID 27288850)
- the compound affects cellular metabolic process, in Neural Stem Cells, Mitochondria (PMID 35835329)
- the compound results in decreased cellular metabolic process, in A549 Cells (PMID 28569085)
- the compound results in increased detection of oxidative stress, in Caco-2 Cells (PMID 24877638)
- hispidin inhibits the reaction [the compound results in increased detection of oxidative stress], in Caco-2 Cells (PMID 24877638)
- the compound affects glutathione metabolic process, in Retinal Pigment Epithelium, Cell Line (PMID 28159594)
- [the compound affects glutathione metabolic process] which results in decreased abundance of Glutathione, in Retinal Pigment Epithelium, Cell Line (PMID 28159594)
- salvin inhibits the reaction [the compound affects glutathione metabolic process], in Retinal Pigment Epithelium, Cell Line (PMID 28159594)
- salvin inhibits the reaction [[the compound affects glutathione metabolic process] which results in decreased abundance of Glutathione], in Retinal Pigment Epithelium, Cell Line (PMID 28159594)
- the compound affects head development, in Head (PMID 23092936)
- the compound results in increased lipid oxidation, in Retinal Pigment Epithelium, Cell Line (PMID 28159594)
- [the compound results in increased lipid oxidation] which results in increased abundance of Malondialdehyde, in Retinal Pigment Epithelium, Cell Line (PMID 28159594)
- salvin inhibits the reaction [the compound results in increased lipid oxidation], in Retinal Pigment Epithelium, Cell Line (PMID 28159594)
- salvin inhibits the reaction [[the compound results in increased lipid oxidation] which results in increased abundance of Malondialdehyde], in Retinal Pigment Epithelium, Cell Line (PMID 28159594)
- the compound results in increased negative regulation of cell differentiation, in Cell Line, Tumor (PMID 39270965)
- the compound results in increased negative regulation of cell population proliferation, in Hep G2 Cells (PMID 32949729)
- the compound results in increased negative regulation of cell population proliferation, in Induced Pluripotent Stem Cells (PMID 32949729)
- the compound results in increased negative regulation of cell population proliferation, in Neural Stem Cells (PMID 32949729)
- the compound results in increased negative regulation of cell population proliferation, in Bone Marrow, Cell Line, Tumor (PMID 38554842)
- the compound results in increased negative regulation of glutathione biosynthetic process, in Bone Marrow, Cell Line, Tumor (PMID 38554842)
- 4-phenylbutyric acid inhibits the reaction [the compound results in increased neuron intrinsic apoptotic signaling pathway in response to endoplasmic reticulum stress], in Neural Stem Cells, Cell Line, Tumor (PMID 27634458)
- Acetylcysteine inhibits the reaction [the compound results in increased neuron intrinsic apoptotic signaling pathway in response to endoplasmic reticulum stress], in Neural Stem Cells, Cell Line, Tumor (PMID 27634458)
- the compound results in increased neuron intrinsic apoptotic signaling pathway in response to endoplasmic reticulum stress, in Neural Stem Cells, Cell Line, Tumor (PMID 27634458)
- the compound results in decreased neuron projection morphogenesis, in Bone Marrow, Cell Line, Tumor (PMID 38554842)
- the compound results in increased positive regulation of apoptotic process, in Retinal Pigment Epithelium, Cell Line (PMID 28159594)
- salvin inhibits the reaction [the compound results in increased positive regulation of apoptotic process], in Retinal Pigment Epithelium, Cell Line (PMID 28159594)
- the compound affects positive regulation of cell population proliferation, in Hep G2 Cells (PMID 24508477)
- [the compound results in increased expression of [EGFR protein co-treated with CCND1 protein co-treated with RELA protein]] which affects positive regulation of cell population proliferation, in Hep G2 Cells (PMID 24508477)
- Curcumin inhibits the reaction [the compound affects positive regulation of cell population proliferation], in Hep G2 Cells (PMID 24508477)
- CYP2E1 protein affects the reaction [the compound affects positive regulation of cell population proliferation], in Hep G2 Cells (PMID 24508477)
- epigallocatechin gallate inhibits the reaction [the compound affects positive regulation of cell population proliferation], in Hep G2 Cells (PMID 24508477)
- the compound results in increased positive regulation of intermediate filament polymerization, in Skin, Fibroblasts, Cells, Cultured (PMID 6361548)
- Acetylcysteine inhibits the reaction [the compound results in increased positive regulation of reactive oxygen species biosynthetic process], in Neural Stem Cells, Cell Line, Tumor (PMID 27634458)
- the compound results in increased positive regulation of reactive oxygen species biosynthetic process, in Neural Stem Cells, Cell Line, Tumor (PMID 27634458)
- the compound results in increased positive regulation of reactive oxygen species biosynthetic process, in Retinal Pigment Epithelium, Cell Line (PMID 28159594)
- salvin inhibits the reaction [the compound results in increased positive regulation of reactive oxygen species biosynthetic process], in Retinal Pigment Epithelium, Cell Line (PMID 28159594)
- the compound results in decreased positive regulation of superoxide dismutase activity, in Retinal Pigment Epithelium, Cell Line (PMID 28159594)
- salvin inhibits the reaction [the compound results in decreased positive regulation of superoxide dismutase activity], in Retinal Pigment Epithelium, Cell Line (PMID 28159594)

Compound: Acrylamide (MeSH D020106)
